An enzyme

Reaction
* an L-glycol + NAD(P)+ = a 2-hydroxycarbonyl compound + NAD(P)H + H+

Reactions in KEGG
* L-Glycol + NAD+ <=> 2-Hydroxycarbonyl compound + NADH + H+ (R03584)
* L-Glycol + NADP+ <=> 2-Hydroxycarbonyl compound + NADPH + H+ (R03585)

Substrates
* L-glycol; NAD+; NADP+

Products
* 2-hydroxycarbonyl compound; NADH; NADPH; H+

This enzyme is L-glycol dehydrogenase.
EC 1.1.1.185
Class: Oxidoreductases > Acting on the CH-OH group of donors > With NAD+ or NADP+ as acceptor
Systematic name: L-glycol:NAD(P)+ oxidoreductase
Also called: glycol (nicotinamide adenine dinucleotide (phosphate)) dehydrogenase; L-(+)-glycol:NAD(P)+ oxidoreductase; L-glycol:NAD(P)+ dehydrogenase

Comment
* The 2-hydroxycarbonyl compound formed can be further oxidized to a vicinal dicarbonyl compound. In the reverse direction, vicinal diketones, glyceraldehyde, glyoxal, methylglyoxal, 2-oxo-hydroxyketones and 2-ketoacid esters can be reduced.

History
* EC 1.1.1.185 created 1984

References
* Bernardo A et al. Purification and some properties of L-glycol dehydrogenase from hen's muscle. Biochim Biophys Acta 659:189-98 (1981) PMID:7018582
